Reaction: 2 FMNH2 (MNXM1107623) + dibenzothiophene (MNXM17270) + 2 O2 (MNXM735438) = dibenzothiophene 5,5-dioxide (MNXM11362) + 2 FMN (MNXM1364148) + 2 H(+) (MNXM1) + 2 H2O (WATER)
Mass and charge balanced.
Compounds:
- FMNH2 (MNXM1107623; chebi:57618), C17H21N4O9P, charge -2, SMILES CC1=C(C)C=C2C(=C1)NC1=C(NC(=O)NC1=O)N2C[C@H](O)[C@H](O)[C@H](O)COP(=O)([O-])[O-]
- dibenzothiophene (MNXM17270; chebi:23681), C12H8S, charge 0, SMILES C1=CC=C2C(=C1)SC1=C2C=CC=C1
- O2 (MNXM735438; chebi:15379), O2, charge 0, SMILES O=O
- dibenzothiophene 5,5-dioxide (MNXM11362; chebi:90356), C12H8O2S, charge 0, SMILES O=S1(=O)C2=CC=CC=C2C2=CC=CC=C21
- FMN (MNXM1364148; chebi:58210), C17H18N4O9P, charge -3, SMILES CC1=C(C)C=C2C(=C1)N=C1C(=O)[N-]C(=O)N=C1N2C[C@H](O)[C@H](O)[C@H](O)COP(=O)([O-])[O-]
- H(+) (MNXM1; mnx:PROTON), H, charge 1, SMILES [H+]
- H2O (WATER; mnx:WATER), H2O, charge 0, SMILES [H]O[H]

The same reaction in each source database:
- MetaCyc: dibenzothiophene + 2 FMNH2 + 2 dioxygen = dibenzothiophene-5,5-dioxide + 2 FMN + 2 H2O + 2 H+
- Rhea: dibenzothiophene + 2 FMNH2 + 2 O2 = dibenzothiophene 5,5-dioxide + 2 FMN + 2 H2O + 2 H(+)

Names: dibenzothiophene monooxygenase
EC numbers: 1.14.14.21 (dibenzothiophene monooxygenase)
Source identifiers: MetaCyc RXN-17496, Rhea 49072
MetaNetX MNXR198745
